SynGO synapse annotation of Sh3gl3
Organism: Rattus norvegicus
Type: Gene Ontology causal activity model
Rationale: Fig.2: "Endophilin 2, 3 and Arc Localize to Post-synaptic Sites with GluR1 in Hippocampal Neurons" - " Endophilin 3 gold particles were relatively enriched in the postsynaptic compartment compared with endophilin 1." - "Consistent with EM localizations, Arc protein localized in DIV 21 hippocampal primary neurons to dendrites with puncta in spines, and colocalized with both the AMPAR subunit GluR1 and endophilin 3 (Figures 2C)." S4A: "Arc and Endophilin Associate with Endosomes in Neurons(" - "Similarly, endophilin 3 transgene is present in dendrites (Supplemental Figure S4A). Some endophilin puncta co-localized with surface GluR1 (used to mark synapses), while other puncta localized to the dendritic shaft. ". Experimental description: - Species of neurons not stated in the paper, but traced back to PMID:861729: "Rat hippocampal neurons in dispersed cell culture"
Gene products: Sh3gl3

Annotated activities:
1. activity of Sh3gl3 [cell-based assay, confocal microscopy, electron microscopy, immunodetection assay, over expression analysis: PMID 17088211]
   occurs in: postsynaptic density, intracellular component (part of glutamatergic synapse (part of hippocampal formation)) [PMID 17088211]